# Corticotropin, repository (USP)
KEGG drug D06544
Also called: Cortigel (TN)

## Efficacy
- Diagnostic (adrenocortical insufficiency), Melanocortin receptor 2 agonist

## Targets
- MC2R

## Pathways of the targets
- Neuroactive ligand-receptor interaction (hsa04080)
- Aldosterone synthesis and secretion (hsa04925)
- Cortisol synthesis and secretion (hsa04927)

## Class
- Hormonal agent
- DG01629  Adrenocorticotropic hormone (ACTH)

## Classification
- Anatomical Therapeutic Chemical (ATC) classification > H SYSTEMIC HORMONAL PREPARATIONS, EXCL. SEX HORMONES AND INSULINS > H01 PITUITARY AND HYPOTHALAMIC HORMONES AND ANALOGUES > H01A ANTERIOR PITUITARY LOBE HORMONES AND ANALOGUES > H01AA ACTH > H01AA01 Corticotropin
- Drug groups > Hormonal agent > DG01629  Adrenocorticotropic hormone (ACTH) > DG00492  Corticotropin
- Target-based classification of drugs > G Protein-coupled receptors > Rhodopsin family > Melanocortin > MC2R

## Comment
- Glucocorticoid
- Adrenocorticotropic hormone (ACTH)
- ATC code: H01AA01
- Chemical structure group: DG00492
- Product (DG00492): D00146<US>

## Cross-references
- CAS: 9002-60-2
- PubChem: 47208200
- J-GLOBAL: J388.225J
